# Sulfotransferase 1A1 (SULT1A1, UniProt P50225)

Organism: Homo sapiens
EC: 2.8.2.1
Copies in the complex: 2

## Function
Sulfotransferase that utilizes 3'-phospho-5'-adenylyl sulfate (PAPS) as sulfonate donor to catalyze the sulfate conjugation of catecholamines, phenolic drugs and neurotransmitters. Has also estrogen sulfotransferase activity. responsible for the sulfonation and activation of minoxidil. Is Mediates the metabolic activation of carcinogenic N-hydroxyarylamines to DNA binding products and could so participate as modulating factor of cancer risk.

## Reactions catalysed
Acetaminophen + Phosphoadenosine phosphosulfate => Paracetamol sulfate + Adenosine 3',5'-diphosphate